Abcc2, Pik3cg mouse PMID:32753644
Organism: Mus musculus
Type: Gene Ontology causal activity model
Gene products: Abcc2, Pik3cg

Activities in causal order:
1. activity of Pik3cg [PMID 32753644]
   is causally upstream of or within phosphatidylinositol 3-kinase/protein kinase B signal transduction [PMID 32753644]
2. activity of Abcc2 [PMID 32753644]
   occurs in: cell surface [PMID 32753644]
3. activity of Abcc2 [PMID 32753644]
   occurs in: plasma membrane [PMID 32753644]
4. activity of Abcc2 [PMID 32753644]
   occurs in: hepatocyte [PMID 32753644]
5. activity of Abcc2 [PMID 32753644]
   is causally upstream of or within step 6 (phosphatidylinositol 3-kinase/protein kinase B signal transduction) [PMID 32753644]
6. phosphatidylinositol 3-kinase/protein kinase B signal transduction
   occurs in: plasma membrane [PMID 32753644]
7. activity of Abcc2 [PMID 32753644]
   is causally upstream of or within step 8 (response to insulin) [PMID 32753644]
8. response to insulin
   occurs in: plasma membrane [PMID 32753644]
9. activity of Abcc2 [PMID 32753644]
   is causally upstream of or within step 10 (response to wortmannin) [PMID 32753644]
10. response to wortmannin
   occurs in: plasma membrane [PMID 32753644]